Pathway figure: Drugs targeting SARS‐CoV‐2 and host protein interaction
Paper: PMC8447597
Automatic matches of the figure's words to Homo sapiens gene names (unchecked): SIGMAR1, DHFR, APOB, EGFR, ERBB2, VDAC2, ERBB4, ATP5F1D, ATP5F1B, ATP5PO, PHB2, VDAC1, RDH12, RPS6KA6, BMPR1A, CDH2, DDR1, VAMP2, PPIH, IGF2R, DIABLO, A2M, SREBF1, SKP1, FLT4, POLA1, POLA2, PRIM1, PRIM2, SLC12A4, PYCR1, TPD52L2, MVK, PYCR2, MTHFR, GUCY1B1, SLC5A2, DCD, ANXA5, PCMT1, RPL19, RPL23A, RPL26L1, RPL10, GSK3B, RPS2, RPS6, SORD, RPS8, RPS9, RPS13, RPS17, CHD1, MELK, SERPINB5, LRP2, AKT3, HSPA8, COL18A1
